Relations of Homo sapiens SPATA45 in Comparative Toxicogenomics Database, through Pathway Commons

SPATA45 is affected by S-(1,2-dichlorovinyl)-L-cysteine [PMID 35811015]; aflatoxin B1 [PMID 30157460]; benzo[a]pyrene [PMID 27901495, 32234424]; propanal [PMID 26079696].